Organism: Homo sapiens

Regulation collected from pathway and interaction resources:
- ATF4 (Cyclic AMP-dependent transcription factor ATF-4) induces transcription of [this gene product] [ARACNe-GTEx, ExTRI, HOCOMOCO, JASPAR, ReMap, TRRUST, DoRothEA confidence A; PMID 21737788, 23615711]
- CREB1 (Cyclic AMP-responsive element-binding protein 1) induces transcription of [this gene product] [ExTRI, NTNU.Curated; PMID 23615711]
- Binding partners, no direction known: RHOXF2 [HPRD, InnateDB, SPIKE; PMID 16189514]

Intercellular roles and location: intracellular
NetPath pathways: Notch

Target: CHAC1
Identifier: Q9BUX1
Protein name: Glutathione-specific gamma-glutamylcyclotransferase 1